Candidate Homo sapiens genes, from OCR of the figure and alias matching: MICE, PRKAA1, PRKAA2, PRKAB1, PRKAB2, PRKAG1, PRKAG2, PRKAG3, FFAR2, FFAR3, HCAR2

Caption: The mechanism for the alleviation of PCOS phenotypes by RS2 and AX via the gut microbiota-SCFA-liver-AMPK pathway. Schematic illustration of the hypothesized pathway: In PCOS-like mouse models, interventions with Resistant Starch (RS2) and Arabinoxylan (AX) promote the colonization of beneficial gut microbiota, particularly genera such as Ligilactobacillus. These bacteria ferment the RS2 and AX to produce key SCFAs, including acetic acid. The SCFAs then activate their cognate receptors (GPR41, GPR43, GPR109a) in liver and subsequently the downstream AMPK signaling pathway. This cascade ultimately contributes to the amelioration of core PCOS phenotypes, including the alleviation of hyperinsulinemia, hyperglycemia, polycystic ovarian morphology, and restore normal estrous cycles
Paper: Remodeling gut microbiota and enhancing SCFA production in mice: mechanisms of RS2 and arabinoxylan in ameliorating PCOS phenotypes. Yun Liang, et al. BMC Endocr Disord. 2025;25(NA). PMC12751393, F6
Pathway figure: Mechanism for the alleviation of PCOS phenotypes by RS2 and AX via the gut microbiota-SCFA-liver-AMPK pathway
